Regulon: ArsR regulon
Species: Corynebacterium efficiens YS-314
Database: RegPrecise 3
Biological process: Arsenic resistance
Effector: Arsenite; Arsenate
Regulator family: ArsR
Regulator locus tag: CE0874
Regulog: ArsR - Corynebacteriaceae
Regulator type: Transcription factor
Regulation mode: repressor
Size: 2 genes in 2 operons
Method: comparative genomics reconstruction; positions are relative to the first gene's start codon

Regulated operons:
Operon arsR
  Sites: GTATTGATTGTTATCAATAT at 30 (score 5.9); ATATTGATGACTGTCAATAT at 64 (score 6.4)
  arsR (CE0874): Arsenic resistance transcriptional regulator ArsR, ArsR family
Operon arsB
  Sites: ATATTGACAGTCATCAATAT at -70 (score 6.4); ATATTGATAACAATCAATAC at -36 (score 5.9)
  arsB (CE0875): Arsenite efflux membrane protein
